peroxisome proliferator activated receptor promoter demethylation leads to Activation, SREBF1
Key event relationship 487, AOP-Wiki
Upstream event: peroxisome proliferator activated receptor promoter demethylation
Downstream event: Activation, SREBF1

Part of:
- NR1I3 (CAR) suppression leading to hepatic steatosis (AOP 58)